Dnajb13 (MGI:MGI:1916637)
Organism: Mus musculus
Type: Gene Ontology causal activity model

Other statements:
- Dnajb13 (located in axoneme) [direct assay: PMID 18247331]
- Dnajb13 (located in cytoplasm (part of spermatid)) [direct assay: PMID 18247331]
- Dnajb13 (located in motile cilium (part of spermatid)) [direct assay: PMID 18247331]
- Dnajb13 (located in sperm flagellum (part of germ cell of testis)) [direct assay: PMID 25233908]